The Coptidis Rhizoma Extract Nano-Drug Delivery System (CR-ND) Family (TC 1.O.7)
============================================================

Transporter Classification Database family. Class 1: Channels/Pores; subclass 1.O: .

The Coptidis Rhizoma Extract Nano-Drug Delivery System (CR-ND) Family The CR-ND had an average diameter of 167 nm and a Zeta potential of -12.5 mV. These nanoparticles (NPs) are formed by denaturation of co-existing plant proteins with molecular weight < 30 kDa. The NPs adsorbed or dispersed , thereby promoting berberine hydrochloride (BBR) transformation from crystal to amorphous form and improving its solubility and dissolution. The NPs carry and promote BBR uptake by human colonic adenocarcinoma (Caco-2) cells via caveolae-mediated endocytosis, reducing P-gp-mediated efflux of BBR in mice gut sacs and Madin-Darby canine kidney cells stably expressing the transporter P-gp in MDCK-MDR1 cells. Moreover, the NPs improved BBR metabolic stability in mouse intestinal S9, promoting BBR intestinal absorption, as shown by increased peak BBR concentration (Cmax, 1180 vs 310 ng/mL) and exposure level (AUC0-12 h, 2.8 vs 1.4 mg.h/mL) in mouse portal vein. The NPs increased BBR exposure levels in mouse livers (95 vs 44 mg.h/g liver). Thus, the proteinaceous nanoparticles isolated from Coptidis Rhizoma extracts can form a natural nano-drug delivery system with BBR, thereby improving the pharmacokinetics of oral BBR.